A drug

Properties:
* Formula: C19H24N4O2
* Exact mass: 340.1899
* Mol weight: 340.42

Efficacy:
* Antifungal, Antiprotozoal

The drug described above: Pentamidine (INN)
KEGG drug D08333
Also called: Lomidine (TN)

Comment:
* Treatment of leishmaniasis, Trypanosomiasis
* Same as: C07420
* Chemical structure group: DG01902
* Product (DG01902): D00834<JP/US>

Cross-references:
* CAS: 100-33-4
* PubChem: 96025020
* ChEBI: 45081
* PDB-CCD: PNT[PDBj]
* LigandBox: D08333
* J-GLOBAL: J5.512C
